Pathway figure: GAD-reactive cells stimulated on immunization of young NOD mice with incomplete Freund’s adjuvant and GAD peptide 524-543 produce IL-13
Paper: Stimulating IL-13 Receptors on T cells: A New Pathway for Tolerance Induction in Diabetes?­. F. Susan Wong. Diabetes. 2011 Jun;60(6):1657-1659. PMC3114400, FIG. 1
Candidate Homo sapiens genes, from OCR of the figure and alias matching: IL13RA1, TRA, TRD, TRB, CD4, GAD1, IL13, TRG

Caption: GAD-reactive cells stimulated on immunization of young NOD mice with incomplete Freund’s adjuvant and GAD peptide 524-543 produce IL-13. This may have many effects on a variety of tissues that include possible stimulation of a putative regulatory population of cells that expresses IL-13Rα1. Figure includes information adapted from Wynn () and Rasche et al. (). MHC, major histocompatibility complex; TCR, T-cell receptor.
